The Resistance-Nodulation-Cell Division (RND) Superfamily (TC 2.A.6) (part 2 of 3)

Transporter Classification Database family. Class 2: Electrochemical Potential-driven Transporters; subclass 2.A: Porters (uniporters, symporters, antiporters). Superfamily: Resistance-Nodulation-Cell Division (RND) Superfamily. 142 transport systems.

2.A.6.2.22  The conjugated and unconjugated bile (bile-inducible)/multidrug (ethidium, ciprofloxacin, norfloxacin, tetracycline, cefotaxime, rifampicin, erythromycin, chloramphenicol, salicylate; drug-noninducible) efflux pump (Lin et al., 2005)BacteriaCmeABC of Campylobacter jejuni CmeA (MFP) (AAL74244) CmeB (RND) (AAL74245) CmeC (OMF) (AAL74246)
Substrates: salicylate, rifampicin, ciprofloxacin, norfloxacin, chloramphenicol, cefotaxime, bile acid, tetracycline, ethidium, erythromycin A
Proteins: Q8RTE3 - CmeC - Campylobacter jejuni - 1 TMS - Membrane / Multi-pass membrane protein; Q8RTE4 - CmeB - Campylobacter jejuni - 12 TMS - Membrane / Multi-pass membrane protein; Q8RTE5 - CmeA - Campylobacter jejuni
Structures: 2K32, 2K33, 4MT4, 5T0O
PMIDs: 12069964, 15728904
Pfam: PF00529, PF00873, PF02321

2.A.6.2.23  The multidrug (β-lactams, aminoglycerides (gentamycin and streptomycin) macrolides (erythromycin) and dye (acriflavin)) efflux pump, BpeAB-OprB (Chan et al., 2004; Chan and Chua, 2005). It also exports acyl homoserine lactones including N-octanoyl-homoserine lactone, N-decanoyl-homoserine lactone, N-(3-hydroxy)-octanoyl-homoserine lactone, N-(3-hydroxy)-decanoyl-homoserine lactone, N-(3-oxo)-decanoyl-homoserine lactone, and N-(3-oxo)-tetradecanoyl-homoserine lactone (Chan et al., 2007).Gram-negative bacteriaBpeAB-OprB of Burkholderia pseudomallei BpeA (MFP) (AAQ94109) BpeB (RND) (AAQ94110) OprB (OMF) (AAQ94111)
Substrates: 3,6-diamino-10-methylacridinium chloride, N-acyl homoserine lactone, beta-lactam, streptomycin, gentamycin, erythromycin A
Proteins: Q6VV67 - OprB - Burkholderia pseudomallei (Pseudomonas pseudomallei) - 1 TMS - Cell membrane / Multi-pass membrane protein; Q6VV68 - BpeB - Burkholderia pseudomallei (Pseudomonas pseudomallei) - 12 TMS - Cell membrane / Multi-pass membrane protein; Q6VV69 - BpeA - Burkholderia pseudomallei (Pseudomonas pseudomallei)
PMIDs: 15047512
Pfam: PF00529, PF00873, PF04248, PF02321

2.A.6.2.24  The multidrug (aminoglycosides (e.g., streptomycin, gentamycin, neomycin, tobramycin, kanamycin and spectinomycin) and macrolides (e.g., erythromycin and clarithromycin, but not lincosamide and clindamycin)) efflux pump, AmrAB-OprA (Moore et al., 1999)Gram-negative bacteriaAmrAB-OprA of Burkholderia pseudomallei AmrA (MFP) AAC27753 AmrB (RND) AAC27754 OprA (OMF)
Substrates: clindamycin, spectinomycin, streptomycin, gentamycin, kanamycin, tobramycin, neomycin, erythromycin A, clarithromycin
Proteins: O87935 - AmrA - Burkholderia pseudomallei (Pseudomonas pseudomallei); O87936 - AmrB - Burkholderia pseudomallei (Pseudomonas pseudomallei) - 12 TMS
PMIDs: 10049252
Pfam: PF00529, PF00873

2.A.6.2.25  The gold (Au2+) resistance efflux pump, GesABC (induced by GolS in the presence of Au2+; also mediates drug resistance when induced by Au2+ (Pontel et al., 2007). Also exports a variety of organic chemicals including chloramphenicol (Conroy et al., 2010).
Example: GesABC of Salmonella enterica GesA (MFP) (Q8ZRG8) GesB (RND) (Q8ZRG9) GesC (OMF) (Q8ZRH0) [Bacteria]
Substrates: chloramphenicol, drug
Proteins: Q8ZRG8 - GesA - Salmonella typhimurium - 2 TMS - Cell outer membrane / Multi-pass membrane protein; Q8ZRG9 - GesB - Salmonella typhimurium - 12 TMS; Q8ZRH0 - GesC - Salmonella typhimurium - 2 TMS - Cell outer membrane / Multi-pass membrane protein
PMIDs: 11677609
Pfam: PF00529, PF00873, PF02321

2.A.6.2.26  The multidrug efflux pump, VmeAB-VpoC (Matsuo et al., 2007). BacteriaVmeAB-VpoC of Vibrio parahaemolyticus: VmeA (MFP) (Q2AAU4) VmeB (RND) (Q2AAU3) VpoC (OMF) (Q87SJ8)
Substrates: drug
Proteins: Q2AAU3 - VmeB - Vibrio parahaemolyticus - 12 TMS; Q2AAU4 - VmeA - Vibrio parahaemolyticus - 1 TMS; Q87SJ8 - VpoC - Vibrio parahaemolyticus - 1 TMS
PMIDs: 12620739
Pfam: PF02321, PF00873, PF00529

2.A.6.2.27  The Triclosan resistance efflux pump TriABC-OpmH (the only known RND pump requiring two MFPs) (Mima et al., 2007)BacteriaTriABC-OpmH of Pseudomonas aeruginosa TriA (MFP) (Q9I6X6) TriB (MFP) (Q9I6X5) TriC (RND) (Q9I6X4) OpmH (OMF) (Q9HUJ1)
Substrates: triclosan
Proteins: PA4974 (Q9HUJ1) - OpmH - Pseudomonas aeruginosa - 1 TMS - Cell junction / Multi-pass membrane protein; PA0158 (Q9I6X4) - TriC - Pseudomonas aeruginosa - 12 TMS - Cell junction / Multi-pass membrane protein; PA0157 (Q9I6X5) - TriB - Pseudomonas aeruginosa - Cell junction / Multi-pass membrane protein; PA0156 (Q9I6X6) - TriA - Pseudomonas aeruginosa - 1 TMS - Cell junction / Multi-pass membrane protein
PMIDs: 10984043
Pfam: PF02321, PF00529, PF00873

2.A.6.2.28  Multidrug resistance efflux pumpProteobacteriaAcrAB of Francisella tularensis AcrA (A4KT88) AcrB (A7YV33)
Substrates: drug
Proteins: A0Q8A5 - RND efflux transporter, AcrB/AcrD/AcrF family - Francisella tularensis subsp. novicida (strain U112) - 12 TMS; A0Q8A4 - Membrane fusion protein - Francisella tularensis subsp. novicida (strain U112) - 2 TMS

2.A.6.2.29  The AdeIJK MDR pump (contributes to resistance to β-lactams, chloramphenicol, tetracycline, erythromycin, lincosamides, fluoroquinolines, fusidic acid, tigecycline, novobiocin, rifampin, trimethoprim, acridine, safranin, pyronine, and sodium dodecyl sulfate) (Damier-Piolle et al., 2008)BacteriaAdeIJK of Acinetobacter baumannii AdeI (MFP) (Q2FD95) AdeJ (RND) (Q24LT7) AdeK (OMF) (Q24LT6)
Substrates: safranin O, pyronin Y, sodium dodecyl sulfate, rifampicin, trimethoprim, chloramphenicol, beta-lactam, novobiocin, fusidic acid, tetracycline, tigecycline, triclosan, acridine, fluoroquinolone antibiotic, erythromycin A
Proteins: adeK (Q24LT6) - AdeK - Acinetobacter baumannii - Secreted; Q24LT7 - AdeJ - Acinetobacter baumannii - 12 TMS - Secreted; adeI (Q2FD95) - AdeI - Acinetobacter baumannii - Secreted
PMIDs: 18086852
Pfam: PF02321, PF00873, PF00529

2.A.6.2.30  VexEF-TolC mediates resistance to various antimicrobials; ethidium efflux is Na+-dependent (Rahman et al., 2007)Gram-negative bacteriaVexEF / TolC of Vibrio cholerae VexE (MFP) (A6P7H2) VexF (RND) (A6P7H3) TolC (OMF) (Q9K2Y1)
Substrates: ethidium, drug
Proteins: A6P7H2 - VexE - Vibrio cholerae - 1 TMS; A6P7H3 - VexF - Vibrio cholerae - 11 TMS; tolC (Q9K2Y1) - Outer membrane protein TolC - Vibrio cholerae serotype O1 (strain ATCC 39315 / El Tor Inaba N16961) - Cell outer membrane / Peripheral membrane protein
PMIDs: 18037783, 10952301
Pfam: PF00529, PF00873, PF02321

2.A.6.2.31  Multidrug efflux pump, SdeAB-HasF (mediates fluoroquinolone efflux) (Begic and Worobec, 2008) (HasF is > 60% identical to TolC of E. coli (1.B.17.1.1))Gram-negative bacteriaSdeAB-HasF of Serratia marcescens SdeA (MFP) (Q79MP5) SdeB (RND) (Q84GI9) HasF (OMF) (Q6GW09)
Substrates: fluoroquinolone antibiotic
Proteins: Q6GW09 - HasF - Serratia marcescens - Nucleus; Q79MP5 - SdeA - Serratia marcescens subsp. marcescens - 1 TMS; Q84GI9 - SdeB - Serratia marcescens subsp. marcescens - 12 TMS - Nucleus
PMIDs: 15793131, 16121228
Pfam: PF00529, PF00873, PF02321

2.A.6.2.32  Multidrug efflux pump, MexHI OpmD (exports fluoroquinolones; Poole, 2008).BacteriaMexHI OpmD of Pseudomonas aeruginosa MexH (MFP) (Q9HWH5) MexI (RND) (Q9HWH4) OpmD (OMF) (Q9HWH3)
Substrates: fluoroquinolone antibiotic
Proteins: opmD (Q9HWH3) - OpmD - Pseudomonas aeruginosa GN=opmD PE=4 SV=1 - Host membrane / Multi-pass membrane protein; mexI (Q9HWH4) - MexI - Pseudomonas aeruginosa GN=mexI PE=4 SV=1 - 12 TMS - Host membrane / Multi-pass membrane protein; mexH (Q9HWH5) - MexH - Pseudomonas aeruginosa GN=mexH PE=4 SV=1 - 1 TMS - Host membrane / Multi-pass membrane protein; mexG (Q9HWH6) - Uncharacterized protein - Pseudomonas aeruginosa (strain ATCC 15692 / PAO1 / 1C / PRS 101 / LMG 12228) - 4 TMS
PMIDs: 10984043
Pfam: PF02321, PF00873, PF00529

2.A.6.2.33  Multidrug efflux pump, MexVW OmpM (exports fluoroquinolones, microlides, chloramphenicol, and tetracycline) (Poole, 2008).BacteriaMexW of Pseudomonas aeruginosa MexW (RND) (Q9HW27)
Substrates: 3,6-diamino-10-methylacridinium chloride, ethidium bromide, chloramphenicol, tetracycline, fluoroquinolone antibiotic, macrolide, erythromycin A
Proteins: QKK87501.1 - multidrug efflux RND transporter permease subunit MexW - Pseudomonas aeruginosa - 12 TMS; BAA28694.1 - OprM - Pseudomonas aeruginosa; QKK87500.1 - multidrug efflux RND transporter periplasmic adaptor subunit MexV - Pseudomonas aeruginosa - 1 TMS

2.A.6.2.34  Multidrug efflux pump, MexPQ-OpmE; export fluoroquinolones, tetracycline, macrolides and chloramphenicol (Poole, 2008)BacteriaMexPQ-OpmE of Pseudomonas aeruginosa MexP (MFP) (Q9HY86) MexQ (RND) (Q4LDT6) OpmE (OMF) (Q9HY88)
Substrates: chloramphenicol, tetracycline, fluoroquinolone antibiotic, macrolide
Proteins: Q4LDT6 - MexQ - Pseudomonas aeruginosa GN=mexQ PE=4 SV=1 - 12 TMS; PA3523 (Q9HY86) - MexP - Pseudomonas aeruginosa GN=mexP PE=4 SV=1 - Virion membrane / Single-pass type I membrane protein; PA3521 (Q9HY88) - OpmE - Pseudomonas aeruginosa GN=opmE PE=4 SV=1 - Virion membrane / Single-pass type I membrane protein
PMIDs: 10984043, 16301811
Pfam: PF00529, PF00873, PF02321

2.A.6.2.35  Multidrug efflux pump, MexMN-OprM; exports chloramphenicol (Poole, 2008)BacteriaMexMN-OprM of Pseudomonas aeruginosa MexM (MFP) (Q9I3R2) MexN (RND) (Q4LDT8)
Substrates: chloramphenicol
Proteins: Q4LDT8 - MexN - Pseudomonas aeruginosa GN=mexN PE=4 SV=1 - 14 TMS; PA1435 (Q9I3R2) - MexM - Pseudomonas aeruginosa GN=mexM PE=4 SV=1 - 1 TMS - Virion membrane / Single-pass type I membrane protein
PMIDs: 10984043, 16301811
Pfam: PF00529, PF00873

2.A.6.2.36  Multidrug/detergent exporter. VexB (Bina et al., 2008b).
Example: VexB of Vibrio cholerae (Q9KVI2) [Bacteria]
Substrates: detergent, drug
Protein: vexB (Q9KVI2) - Multidrug resistance protein, putative - Vibrio cholerae - 12 TMS - Secreted
PMIDs: 10952301
Pfam: PF00873

2.A.6.2.37  Detergent exporter, VexD (Bina et al., 2008b).
Example: VexD of Vibrio cholerae (A6P7H1) [Bacteria]
Substrates: detergent
Protein: A6P7H1 - Multidrug efflux transporter VexD - Vibrio cholerae - 12 TMS - Secreted
PMIDs: 18037783
Pfam: PF00873

2.A.6.2.38  Detergent exporter, VexK (Bina et al., 2008b).
Example: VexK of Vibrio cholerae (Q9KRG9) [Bacteria]
Substrates: detergent
Protein: Q9KRG9 - Transporter, AcrB/D/F family - Vibrio cholerae - 12 TMS - Secreted
PMIDs: 10952301
Pfam: PF00873

2.A.6.2.39  THe MuxABC-OpmB multidrug (aztreonam, macrolides, novobiocin and tetracycline) resistance efflux pump complex (with two RND-type proteins (MuxB and MuxC)), both required for activity (Mima et al., 2009).
Example: MuxABC-OpmB complex of Pseudomonas aeruginosa MuxA (MFP) (PA2528) (Q9I0V5) MuxB (RND) (PA2527) (Q9I0V6) MuxC (RND) (PA2526) (Q9I0V7) OpmB (OMF) (Q9I0V8) [Bacteria]
Substrates: aztreonam, novobiocin, tetracycline, macrolide
Proteins: PA2528 (Q9I0V5) - Probable Resistance-Nodulation-Cell Division (RND) efflux membrane fusion protein - Pseudomonas aeruginosa - 1 TMS - Cell inner membrane / Multi-pass membrane protein; PA2527 (Q9I0V6) - Probable Resistance-Nodulation-Cell Division (RND) efflux transporter - Pseudomonas aeruginosa - 11 TMS - Cell inner membrane / Multi-pass membrane protein; PA2526 (Q9I0V7) - Probable Resistance-Nodulation-Cell Division (RND) efflux transporter - Pseudomonas aeruginosa - 10 TMS - Cell inner membrane / Multi-pass membrane protein; PA2525 (Q9I0V8) - Probable outer membrane protein - Pseudomonas aeruginosa - Cell inner membrane / Multi-pass membrane protein
PMIDs: 10984043
Pfam: PF00529, PF00873, PF02321

2.A.6.2.40  MDR pump, AdeABC. Exports chloramphenicol and tetracycline (Hassan et al., 2011).
Example: AdeABC of Acinetobacter baumannii AdeA (MFP) (Q2FD71) AdeB (RND) (Q2FD70) AdeC (OMF) (Q2FD69) [Bacteria]
Substrates: chloramphenicol, ceftazidime, meropenem, tetracycline, tigecycline, ethidium
Proteins: Q2FD71 - AdeA, membrane fusion protein - Acinetobacter baumannii; Q2FD70 - AdeB, RND - Acinetobacter baumannii - 12 TMS; Q2FD69 - AdeC, OMF - Acinetobacter baumannii - 1 TMS
Structures: 6OWS

2.A.6.2.41  SmeABC MDR efflux pump. Drugs include Ciprofloxacin (Cho et al., 2012).
Example: SmeABC of Stenotrophomonas maltophilia SmeA (MFP) (Q9RBY9) SmeB (RND) (Q9RBY8) SmeC (OMF) (Q9RBY7) [Proteobacteria]
Substrates: ciprofloxacin
Proteins: Q9RBY9 - SmeA - Stenotrophomonas maltophilia (Pseudomonas maltophilia); Q9RBY8 - SmeB - Stenotrophomonas maltophilia (Pseudomonas maltophilia) - 12 TMS; Q9RBY7 - SmeC - Stenotrophomonas maltophilia (Pseudomonas maltophilia)

2.A.6.2.42  SmeDEF MDR efflux pump. Mediates resistance to a wide range of drugs including ethidium bromide and norfloxacin (Alonso and Martínez, 2000). Regulated by SmeT and activated by insertion of the transposon, IS1246 (Gould and Avison, 2006).
Example: SmeDEF of Stenotrophomonas maltophilia SmeD (MFP) (Q9F241) SmeE (RND) (Q9F240) SmeF (OMF) (Q9F239) [Proteobacteria]
Substrates: ethidium bromide, norfloxacin
Proteins: Q9F241 - Putative membrane fusion protein - Stenotrophomonas maltophilia (Pseudomonas maltophilia); Q9F240 - Putative RND protein - Stenotrophomonas maltophilia (Pseudomonas maltophilia) - 12 TMS; Q9F239 - Outer membrane protein - Stenotrophomonas maltophilia (Pseudomonas maltophilia) - 1 TMS

2.A.6.2.43  Multidrug resistance pump, SmeJK. Shown to export teracycline, minocycline, ciprofloxacin and levofloxacin (Gould et al., 2012).
Example: SmeJK of Stenotrophomonas maltophilia D457 SmeJ (I0KTJ0) SmeK (I0KTJ1) [Bacteria]
Substrates: levofloxacin, ciprofloxacin, minocycline, tetracycline
Proteins: I0KTJ0 - Acriflavin resistance plasma membrane protein - Stenotrophomonas maltophilia D457 - 12 TMS; I0KTJ1 - Acriflavin resistance plasma membrane protein - Stenotrophomonas maltophilia D457 - 12 TMS

2.A.6.2.44  Multidrug efflux pump, AdeFGH. Mediates high level resistance to chloramphenicol, clindamycin, fluoroquinolones, and trimethoprim and decreased susceptibility to tetracycline-tigecycline and sulfonamides; susceptibility to β-lactams, erythromycin, aminoglycosides and rifampin was not affected. It also mediates increased resistance to ethidium bromide, safranin O, acridine orange, trimethoprim and sulfamethoxazole (Coyne et al. 2010).
Example: 2.A.6.3: The Putative Nodulation Factor Exporter (NFE) Family [γ-Proteobacteria, AdeFGH of Acinetobacter baumannii AdeF (MFP) (Q2FD82) AdeG (RND) (Q2FD81) AdeH (OMF) (Q2FD80)]
Substrates: safranin O, ethidium bromide, clindamycin, acridine orange free base, trimethoprim, sulfanilamide, sulfamethoxazole, chloramphenicol, fluoroquinolone antibiotic
Proteins: Q2FD82 - Putative RND family drug transporter - Acinetobacter baumannii - 1 TMS; Q2FD81 - Cation/multidrug efflux pump - Acinetobacter baumannii - 12 TMS; Q2FD80 - Putative RND family drug transporter - Acinetobacter baumannii - 1 TMS

2.A.6.2.45  The AcrA/AcrB multidrug resistance pump. Exports various toxic compounds, including antibiotics, phytoalexins, and detergents. Mutants are less virulent on tomato plants than the wild-type strain (Brown et al. 2007).
Example: AcrAB of Ralstonia solanacearum (Pseudomonas solanacearum) [Bacteria, Pseudomonadota]
Substrates: antimicrobial agent, phytoalexin, detergent
Proteins: Q8Y3G9 - Probable acriflavin resistance lipoprotein a - Ralstonia solanacearum (strain GMI1000); Q8Y3H0 - Putative acriflavin resistance transmembrane protein - Ralstonia solanacearum (strain GMI1000) - 12 TMS

2.A.6.2.46  Solvent (such as limonene) efflux pump, TtgABC (Dunlop et al. 2011).
Example: TtgABC of Alcanivorax borkumensis TtgA (MFP) TtgB (RND) TtgC (OMF) [Bacteria, Pseudomonadota]
Substrates: limonene
Proteins: Q0VQY6 - AcrB/AcrD/AcrFa family protein - Alcanivorax borkumensis (strain SK2 / ATCC 700651 / DSM 11573) - 12 TMS; Q0VQY5 - Multidrug/solvent RND membrane fusion protein, putative - Alcanivorax borkumensis (strain SK2 / ATCC 700651 / DSM 11573) - 1 TMS; Q0VQY7 - Putative membrane protein - Alcanivorax borkumensis (strain SK2 / ATCC 700651 / DSM 11573)

2.A.6.2.47  Multidrug resistance exporter, OqxA (BepF)-OqxB (BepE) (Taherpour and Hashemi 2013).
Example: OqxAB of Klebsiella pneumoniae OqxA, MFP OqxB, RND [Bacteria, Pseudomonadota]
Substrates: drug
Proteins: C5IZH0 - Acriflavin resistance protein AcrA - Klebsiella pneumoniae - 1 TMS; C5IZH1 - RND family multidrug efflux permease protein OqxB - Klebsiella pneumoniae - 12 TMS

2.A.6.2.48  Multidrug resistance (MDR) pump, AcrD, AcrF, Env. Catalyzes efflux of various hydrophilic and amphipathic drugs including clotrimazole and luteolin, but not aminoglycosides. Induction of acrD expression occurs in infected apple tissue but not in pear tissues. AcrD is regulated by the two component BaeSR sensor kinase/response regulator (Pletzer and Weingart 2014).
Example: ArcD of Erwinia amylovora, the causal agent of fire blight disease. [Bacteria, Pseudomonadota]
Substrates: luteolin, clotrimazole
Protein: E3DBE3 - Acriflavine resistance protein B - Erwinia sp. (strain Ejp617) - 12 TMS

2.A.6.2.49  Multidrug resistance exporter, AcrABZ. Exports tigecycline and many other drugs (Nielsen et al. 2014; Li et al. 2016; Yuhan et al. 2016; He et al. 2015; Bialek-Davenet et al. 2015). AcrA-AcrB-AcrZ-TolC is a drug efflux protein complex with a broad substrate specificity. AcrZ (YbhT) binds to AcrB and is required for efflux of some but not all substrates, suggesting it may influence the specificity of drug export (Hobbs et al. 2012; Du et al. 2015). K. pneumoniae TolC plays a role in resistance towards most antibiotics, suggesting that it interacts with the AcrAB efflux pump (Iyer et al. 2019). Expression as well as missense mutations in the crrB gene promotes resistance to odilorhabdin class compounds including NOSO-502 (Pantel et al. 2021). A pyridylpiperazine efflux pump inhibitor, BDM91288, boosts in vivo antibiotic efficacy against K. pneumoniae. Using cryo-EM, BDM91288 binding to the transmembrane region of K. pneumoniae AcrB was dwmostrated, validating the mechanism of action of this inhibitor. Oral administration of BDM91288 significantly potentiated the in vivo efficacy of levofloxacin treatment in a murine model of K. pneumoniae lung infection (Vieira Da Cruz et al. 2024).
Example: AcrABZ of Klebsiella pneumoniae AcrA (MFP) AcrB (RND) AcrZ (YbhT) (RND auxiliary protein; see 8.A.50) [Bacteria, Pseudomonadota]
Substrates: levofloxacin, tigecycline, drug
Proteins: W9BHF5 - Multidrug efflux pump subunit AcrB - Klebsiella pneumoniae - 12 TMS; Q93K41 - AcrA protein - Klebsiella pneumoniae - 1 TMS; A6T6J1 - Multidrug efflux pump accessory protein AcrZ - Klebsiella pneumoniae subsp. pneumoniae (strain ATCC 700721 / MGH 78578) - 1 TMS - Cell inner membrane / Single-pass membrane protein

2.A.6.2.50  AcrB multidrug exporter of 1,032 aas and 12 TMSs (Zwama et al. 2019).
Example: 2.A.6.3: The Putative Nodulation Factor Exporter (NFE) Family [Bacteria, Pseudomonadota, AcrB of Haemophilus influenzae]
Substrates: drug
Protein: HI_0895 (Q57124) - Uncharacterized transporter HI_0895 - Haemophilus influenzae (strain ATCC 51907 / DSM 11121 / KW20 / Rd) - 12 TMS - Cell inner membrane / Multi-pass membrane protein

Subfamily 2.A.6.3: The Putative Nodulation Factor Exporter (NFE) Family

2.A.6.3.1  Putative lipooligosaccharide nodulation factor exporter, NolG (1065 aas; previously thought of to be 3 ORFs, NolGHI, an artifact due to frameshifts (Baev et al. 1991)
Example: NolG of Rhizobium meliloti (P25197) [Gram-negative bacteria]
Protein: nolG (P25197) - Nodulation protein NolG - Rhizobium meliloti (strain 1021) (Ensifer meliloti) (Sinorhizobium meliloti) - 12 TMS - Cell membrane / Peripheral membrane protein / Cytoplasmic side
PMIDs: 1909418, 11481432
Pfam: PF00873

2.A.6.3.2  NolG homologue, Atu4636
Example: NolG of Agrobacterium tumefaciens (A9CGX6) [α-Proteobacteria]
Protein: ATU_RS21740 (A9CGX6) - AcrB/AcrD/AcrF family protein - Agrobacterium tumefaciens (strain C58 / ATCC 33970) - 11 TMS

2.A.6.3.3  NolG homologue
Example: NolG of Acinetobacter baumanii (E8PBU7) [γ-Proteobacteria]
Protein: E8PBU7 - NolG - Acinetobacter baumannii (strain 1656-2) - 11 TMS

2.A.6.3.4  NolG homologue
Example: NolG of Myxococcus xanthus (Q1DEX6) [δ-Proteobacteria]
Protein: MXAN_RS02555 (Q1DEX6) - Efflux transporter, AcrB/AcrD/AcrF family, inner membrane component - Myxococcus xanthus (strain DK 1622) - 9 TMS

2.A.6.3.5  NolG homologue
Example: NolG of Synechococcus sp. PCC7335 (B4WH09) [Cyanobacteria]
Protein: B4WH09 - RND transporter, HAE1/HME family, permease protein - Synechococcus sp. PCC 7335 - 12 TMS

2.A.6.3.6  NolG homologue
Example: NolG of Oceanobacillus iheyensis (Q8CX78) [Firmicutes]
Protein: Q8CX78 - Acriflavine resistance protein (Cation efflux system) - Oceanobacillus iheyensis (strain DSM 14371 / JCM 11309 / KCTC 3954 / HTE831) - 12 TMS

2.A.6.3.7  Putative Cu2 exporter, Cus3ABC. Induced by Cu2 ; Moraleda-Muñoz et al., 2010)
Example: Cus3ABC of Myxococcus xanthus Cus3A (RND) (Q1CZ65) Cus3B (MFP) (Q1CZ64) Cus3C (OMF) (Q1CZ66) [δ-Proteobacteria]
Substrates: copper(2+)
Proteins: MXAN_RS29950 (Q1CZ65) - Efflux transporter, AcrB/AcrD/AcrF family, inner membrane component - Myxococcus xanthus (strain DK 1622) - 12 TMS; Q1CZ64 - Efflux transporter, RND family, MFP subunit - Myxococcus xanthus (strain DK 1622); Q1CZ66 - Outer membrane efflux protein - Myxococcus xanthus (strain DK 1622)

2.A.6.3.8  Efflux pump for antifungal and antibacterial syringopeptin and syringmycin lipodepsipeptides (see 1.D.35) as well as acriflavin, erythromycin and tetracycline, PseABC (Kang and Gross 2005).
Example: PseABC of Pseudomonas syringae PseA (OMF) (L8NE56) PseB (MFP) (L8NGR5) PseC (RND) (L8NFZ8) 2.A.6.4: The SecDF (SecDF) Family [Proteobacteria]
Substrates: 3,6-diamino-10-methylacridinium chloride, tetracycline, erythromycin A
Proteins: L8NE56 - RND-type efflux system, outer membrane protein PseA - Pseudomonas syringae; L8NGR5 - RND-type efflux system, membrane fusion protein (MFP) subunit PseB - Pseudomonas syringae pv. syringae B64 - 1 TMS; L8NFZ8 - RND-type efflux system, inner membrane pump protein PseC - Pseudomonas syringae pv. syringae B64 - 11 TMS

2.A.6.3.9  Primary surfactin (a lipodepsipeptide) exporter of 1056 aas and 12 TMSs, YerP (Li et al. 2015).
Example: YerP of Bacillus subtilis [Bacteria, Bacillota]
Substrates: surfactin
Protein: D4G632 - Uncharacterized protein - Bacillus subtilis subsp. natto (strain BEST195) - 12 TMS

2.A.6.3.10  Multidrug resistance pump, CmeDEF. The substrates of CmeDEF include ampicillin, ethidium bromide, acridine, sodium dodecyl sulfate (SDS), deoxycholate, triclosan, and cetrimide, but not ciprofloxacin or erythromycin (Pumbwe et al. 2005). This system is similar to the Helicobacter pylori MDR pump, HefABC (Huang et al. 2015).
Example: CmeDEF of Campylobacter jejuni CmeD (OMF, 424 aas) CmeE (MFP, 246 aas) CmeF (RND. 1005 aas [Bacteria, Campylobacterota]
Substrates: ethidium bromide, sodium dodecyl sulfate, deoxycholate, ampicillin, triclosan, acridine, Cetrimide
Proteins: cmeD (Q0P9M1) - Outer membrane component of efflux system (Multidrug efflux system CmeDEF) - Campylobacter jejuni subsp. jejuni serotype O:2 (strain NCTC 11168) - 1 TMS; cmeE (Q0P9M0) - Membrane fusion component of efflux system (Mutlidrug efflux system CmeDEF) - Campylobacter jejuni subsp. jejuni serotype O:2 (strain NCTC 11168); cmeF (Q0P9L9) - Integral membrane component of efflux system (Multidrug efflux system CmeDEF) - Campylobacter jejuni subsp. jejuni serotype O:2 (strain NCTC 11168) - 12 TMS

2.A.6.3.11  RND family protein involved in virulence and resistance to antimicrobial agents, BesABC. BesC forms channels in lipid bilayers (Bunikis et al. 2008).
Example: BesABC of Borrelia burgdorferi BesA, 317 aas BesB, 1070 aas BesC, 428 aas [Bacteria, Spirochaetota]
Substrates: antimicrobial agent
Proteins: O51167 - Outer membrane efflux protein - Borrelia burgdorferi (strain ATCC 35210 / B31 / CIP 102532 / DSM 4680) - 1 TMS; O51166 - Membrane fusion protein - Borrelia burgdorferi (strain ATCC 35210 / B31 / CIP 102532 / DSM 4680) - 1 TMS; WP_044283503 - WP_044283503.1 efflux RND transporter permease subunit - Borreliella burgdorferi - 12 TMS
Structures: 4KKS, 4KKT, 4KKU

2.A.6.3.12  The multidrug efflux porter, HefABC; HefA is an OMF (TC#1.b.17) of 477 aas and 1 N-terminal TMS; HefB is an MFP (TC# 8.A.1) of 234 aas and 1 N-terminal TMS. HefC is the RND pump of 1028 aas and 12 TMSs (Mehrabadi et al. 2011; Liu et al. 2008).
Example: HefABC of Helicobacter pylori [Bacteria, Campylobacterota]
Substrates: drug
Proteins: B6JLI8 - Outer-membrane protein of the HefABC efflux system HefA - Helicobacter pylori (strain P12); B6JLI9 - Membrane fusion protein of the HefABC efflux system HefB - Helicobacter pylori (strain P12); B6JLJ0 - Cytoplasmic pump protein of the HefABC efflux system HefC - Helicobacter pylori (strain P12) - 12 TMS

2.A.6.3.13  RND exporter of thiophosphate of 1085 aas and 12 TMSs, functioning with an MFP of 337 aas and 1 N-terminal TMS.
Example: Thiophosphate exporter of Shewanella oneidensis [Bacteria, Pseudomonadota]
Substrates: thiophosphate(2-)
Protein: Q8ECN3 - Thiophosphate efflux pump permease component - Shewanella oneidensis (strain MR-1) - 12 TMS

2.A.6.3.14  BmeA5/B5/C5 multidrug efflux pump. BmeR5 is a local repressor of bmeABC5 expression, and mutations in the intergenic region between bmeR and bmeA led to derepression and resistance to multiple antimicrobial agents, including metronidazole (Pumbwe et al. 2007).
Example: BmeA5/B5/C5 of Bacteroides fragilis BmeA5, 338 aas and 1 N-terminal TMS BmeB5, 1,052 aas and 12 TMSs BmeC5, 450 aas and 1 N-terminal TM [Bacteria, Bacteroidota]
Substrates: ethidium bromide, sodium dodecyl sulfate, ciprofloxacin, ampicillin, cefoperazone, cefoxitin, imipenem, metronidazole
Proteins: WP_005822107.1 - efflux RND transporter periplasmic adaptor subunit - Bacteroides fragilis; AUI48178.1 - Bacteroides fragilis; AUI48180.1 - Bacteroides fragilis

2.A.6.3.15  Multidrug resistance RND pump of 1044 aas and 12 TMSs (Chanket et al. 2024).
Example: 2.A.6.4: The SecDF (SecDF) Family [Bacteria, Bacillota, RND drug efflux pump of Clostridioides difficile (strain 630) (Peptoclostridium difficile)]
Substrates: drug
Protein: Q181Y9 - Multidrug efflux pump - Clostridioides difficile (strain 630) (Peptoclostridium difficile) - 12 TMS

Subfamily 2.A.6.4: The SecDF (SecDF) Family

2.A.6.4.1  The secretory accessory proteins, SecDF Bacteria SecDF of E. coli; SecD; SecF
Substrates: hydron, protein polypeptide chain
Proteins: secD (P0AG90) - Protein translocase subunit SecD - Escherichia coli (strain K12) - 6 TMS - Cell inner membrane / Multi-pass membrane protein; secF (P0AG93) - Protein translocase subunit SecF - Escherichia coli (strain K12) - 6 TMS
Structures: 5MG3
PMIDs: 2170107, 2249673, 9278503, 16738553, 7507921, 16079137, 15919996
Pfam: PF07549, PF02355

2.A.6.4.2  Protein translocase subunit SecDF
Example: SecDF of Bacillus subtilis [Bacteria]
Substrates: protein polypeptide chain
Protein: secDF (O32047) - Protein translocase subunit SecDF - Bacillus subtilis (strain 168) - 12 TMS - Cell membrane / Multi-pass membrane protein
PMIDs: 9694879, 9384377, 11524133, 15995216
Pfam: PF07549, PF02355

2.A.6.4.3  Protein translocase subunit SecDF Bacteria SecDF of Thermus thermophilus 2.A.6.5: The (Gram-positive Bacterial Putative) Hydrophobe/Amphiphile Efflux-2 (HAE2) Family
Substrates: proton, protein polypeptide chain
Protein: secDF (Q5SKE6) - Protein translocase subunit SecDF - Thermus thermophilus (strain ATCC 27634 / DSM 579 / HB8) - 11 TMS - Cell inner membrane / Multi-pass membrane protein
Structures: 2RRN, 3AQO, 3AQP, 5YHF
PMIDs: 21562494
Pfam: PF07549, PF02355

2.A.6.4.4  SecDF of 1254 aas and 12 TMSs
Example: 2.A.6.5: The (Gram-positive Bacterial Putative) Hydrophobe/Amphiphile Efflux-2 (HAE2) Family [Bacteria, Mycoplasmatota, SecDF of Spiroplasma diminutum]
Protein: AGR42061.1 - bifunctional preprotein translocase subunit SecD/SecF - Spiroplasma diminutum CUAS-1 - 14 TMS

Subfamily 2.A.6.5: The (Gram-positive Bacterial Putative) Hydrophobe/Amphiphile Efflux-2 (HAE2) Family

2.A.6.5.1  The antibiotic actinorhodin transport-associated protein, ActII3 Gram-positive bacteria ActII3 of Streptomyces coelicolor
Substrates: actinorhodin
Protein: actII-3 (Q53902) - Putative membrane protein ActII-3 - Streptomyces coelicolor (strain ATCC BAA-471 / A3(2) / M145) - 9 TMS - Cell membrane / Multi-pass membrane protein
PMIDs: 1878971, 12000953

2.A.6.5.2  The phthiocerol dimycocerosate (PDIM) lipid exporter, MmpL7 Gram-positive bacteria MmpL7 of Mycobacterium tuberculosis ( P65370)
Substrates: isoniazide
Protein: mmpL7 (P65370) - Phthiocerol dimycocerosate exporter MmpL7 - Mycobacterium tuberculosis (strain CDC 1551 / Oshkosh) - 12 TMS - Cell membrane / Multi-pass membrane protein
PMIDs: 9634230, 12218036

2.A.6.5.3  The putative glycopeptidolipid exporter, TmtpC (most similar to MmpL of M. leprae; implicated in sliding motility) Gram-positive bacteria TmtpC of Mycobacterium smegmatis
Substrates: glycopeptidolipid
Protein: Q9KH53 - TmtpC - Mycobacterium smegmatis - 12 TMS - Cell membrane / Multi-pass membrane protein
PMIDs: 10894747

2.A.6.5.4  sulfolipid, 2,3-diacyl-α, α'-D-trehalose-2'-sulfate (sulfatide precursor) exporter, MmpL8 (Domenech et al., 2004; Seeliger et al. 2012Seeliger et al. 2012).
Example: MmpL8 of Mycobacterium tuberculosis (CAB10022) [Gram-positive bacteria]
Protein: mmpL8 (O07800) - Sulfolipid-1 exporter MmpL8 - Mycobacterium tuberculosis (strain CDC 1551 / Oshkosh) - 13 TMS - Cell membrane / Multi-pass membrane protein
PMIDs: 9634230, 12218036, 12724526, 15001577, 15908378, 16573683, 19099550